Nitroglycerin
Homo sapiens, Comparative Toxicogenomics Database, MeSH D005996

Nitroglycerin results in increased expression of mRNA:
- CXCL8, HMOX1, IL6 (PMID 17470570)
- MMP2, MMP7, MMP9 (PMID 12084592)

Nitroglycerin results in increased expression of protein:
- CXCL8, ELANE (PMID 10884648)
- GUCY1B1 (PMID 11742226)
- IL6 (PMID 17470570)

Nitroglycerin affects the expression of protein:
- B2M (PMID 8350464)
- CALCA (PMID 14659530)

Nitroglycerin results in decreased expression of mRNA:
- EDN1, NOS2 (PMID 12206003)

Nitroglycerin results in increased activity of protein:
- MMP9 (PMID 12084592)
- REN (PMID 9527094)

Nitroglycerin results in decreased activity of protein:
- ALDH2 (PMID 17585900)

Nitroglycerin results in increased expression of protein alternative form:
- C3 (PMID 10884648)

Nitroglycerin results in decreased expression of protein modified form:
- CASP3 (PMID 17322376)

Nitroglycerin results in decreased localization of protein:
- CTNNB1 (PMID 17030184)

Nitroglycerin results in decreased expression of protein alternative form:
- PARP1 (PMID 17322376)

Nitroglycerin results in decreased expression of protein:
- TNF (PMID 10884648)

Nitroglycerin results in increased phosphorylation of protein:
- VASP (PMID 17868048)

Interactions in context:
- [1-aminocyclopropanol analog results in decreased activity of ALDH2 protein] which results in decreased metabolism of Nitroglycerin (PMID 18272654)
- Acetylcysteine inhibits the reaction [Nitroglycerin results in decreased activity of ALDH2 protein] (PMID 17585900)
- ALDH2 gene polymorphism affects the susceptibility to Nitroglycerin (PMID 16440063)
- ALDH2 protein affects the metabolism of Nitroglycerin (PMID 18272654)
- ALDH2 protein affects the reaction [Nitroglycerin results in decreased abundance of Cyclic GMP] (PMID 17585900)
- ALDH2 protein affects the susceptibility to Nitroglycerin (PMID 17967228)
- ALDH2 protein polymorphism affects the susceptibility to Nitroglycerin (PMID 19576883)
- [Chloral Hydrate results in decreased activity of ALDH2 protein] which results in decreased metabolism of Nitroglycerin (PMID 18272654)
- [Cyanamide results in decreased activity of ALDH2 protein] which results in decreased metabolism of Nitroglycerin (PMID 18272654)
- Nitroglycerin results in increased cleavage of and results in increased activity of CASP1 protein (PMID 12105852)
- Nitroglycerin results in increased cleavage of and results in increased activity of CASP10 protein (PMID 12105852)
- Nitroglycerin results in increased cleavage of and results in increased activity of CASP3 protein (PMID 12105852)
- 4-(2-aminoethyl)benzenesulfonylfluoride inhibits the reaction [Nitroglycerin results in decreased localization of CTNNB1 protein] (PMID 17030184)
- 4-(2-aminoethyl)benzenesulfonylfluoride inhibits the reaction [Nitroglycerin results in increased degradation of and results in decreased activity of CTNNB1 protein] (PMID 17030184)
- benzyloxycarbonylleucyl-leucyl-leucine aldehyde promotes the reaction [Nitroglycerin results in increased degradation of CTNNB1 protein] (PMID 17030184)
- Nitroglycerin inhibits the reaction [CTNNB1 protein binds to TCF4 protein] (PMID 17030184)
- Nitroglycerin results in decreased phosphorylation of and results in increased nitrosation of and results in increased degradation of and results in decreased activity of CTNNB1 protein (PMID 17030184)
- Tosylphenylalanyl Chloromethyl Ketone inhibits the reaction [Nitroglycerin inhibits the reaction [CTNNB1 protein binds to TCF4 protein]] (PMID 17030184)
- Tosylphenylalanyl Chloromethyl Ketone inhibits the reaction [Nitroglycerin results in decreased localization of CTNNB1 protein] (PMID 17030184)
- Tosylphenylalanyl Chloromethyl Ketone inhibits the reaction [Nitroglycerin results in increased degradation of and results in decreased activity of CTNNB1 protein] (PMID 17030184)
- Nitroglycerin results in increased expression of and results in increased localization of FAS protein (PMID 12105852)
- GNB3 protein affects the susceptibility to Nitroglycerin (PMID 14586390)
- 1H-(1,2,4)oxadiazolo(4,3-a)quinoxalin-1-one inhibits the reaction [Nitroglycerin results in increased phosphorylation of VASP protein] (PMID 17868048)

Effects on cell and tissue processes:
- Nitroglycerin results in decreased apoptotic process, in Trophoblasts (PMID 17322376)
- Nitroglycerin results in increased apoptotic process, in Endothelial Cells (PMID 16622039)
- Nitroglycerin results in decreased cell differentiation, in Endothelial Cells (PMID 16622039)
- Nitroglycerin results in decreased membrane lipid catabolic process, in Trophoblasts (PMID 17322376)
- Nitroglycerin results in decreased membrane lipid catabolic process, in Plasma (PMID 9874048)
- Nitroglycerin results in decreased membrane lipid catabolic process, in Blood (PMID 10884648)
- Nitroglycerin results in increased neutrophil activation, in Plasma (PMID 10884648)
- Nitroglycerin inhibits the reaction [Potassium Chloride results in increased positive regulation of vasoconstriction], in Subcutaneous Tissue, Arteries (PMID 30033381)
- titanium dioxide promotes the reaction [Nitroglycerin inhibits the reaction [Potassium Chloride results in increased positive regulation of vasoconstriction]], in Subcutaneous Tissue, Arteries (PMID 30033381)
- Diltiazem promotes the reaction [Nitroglycerin results in decreased regulation of blood pressure], in Cardiovascular System (PMID 6430077)
- [esmolol co-treated with Nitroglycerin] results in decreased regulation of blood pressure, in Arteries (PMID 2900259)
- Nitroglycerin affects regulation of blood pressure, in Liver, Blood Vessels (PMID 2114438)
- [Nitroglycerin co-treated with Nitroglycerin co-treated with Celiprolol] results in decreased regulation of blood pressure, in Blood Vessels (PMID 2571590)
- [Nitroglycerin co-treated with Propranolol] results in decreased regulation of blood pressure, in Cardiovascular System (PMID 409604)
- Nitroglycerin inhibits the reaction [Hydrocortisone results in increased regulation of blood pressure], in Cardiovascular System (PMID 17973874)
- Nitroglycerin results in decreased regulation of blood pressure, in Arteries (PMID 100259, 16235461, 6778626)
- Nitroglycerin results in decreased regulation of blood pressure, in Cardiovascular System (PMID 16391172, 17973874, 6430077)
- Nitroglycerin results in decreased regulation of blood pressure, in Blood Vessels (PMID 10753287, 15198873, 1836097)
- Nitroglycerin results in decreased regulation of blood pressure, in Pulmonary Artery (PMID 2114438)
- Nitroglycerin results in decreased regulation of blood pressure, in Lung, Capillaries (PMID 2114438)
- Nitroglycerin results in increased regulation of blood pressure, in Blood Vessels (PMID 1913759, 3134810)
- [Nitroglycerin co-treated with Propranolol] results in increased regulation of heart rate, in Cardiovascular System (PMID 409604)
- Nitroglycerin results in decreased regulation of heart rate, in Heart (PMID 8430630)
- Nitroglycerin results in increased regulation of heart rate, in Heart (PMID 100259, 1913759, 19660000)
- [Propranolol co-treated with Nitroglycerin] affects regulation of heart rate, in Heart (PMID 102330)
- Nitroglycerin inhibits the reaction [Cocaine results in increased vasoconstriction], in Coronary Vessels (PMID 1906905)
- Nitroglycerin inhibits the reaction [Digoxin results in increased vasoconstriction], in Coronary Vessels (PMID 7810184)
- Nitroglycerin results in decreased vasoconstriction, in Coronary Vessels (PMID 2973376, 3110237)
- Nitroglycerin results in decreased vasoconstriction, in Heart, Arteries (PMID 2022013)
- Nitroglycerin results in decreased vasoconstriction, in Blood Vessels (PMID 3131874)
- Nitroglycerin results in increased vasoconstriction, in Coronary Vessels (PMID 8737102)
- [Verapamil co-treated with Nitroglycerin] inhibits the reaction [Dinoprost results in increased vasoconstriction], in Radial Artery (PMID 14688690)
- [Verapamil co-treated with Nitroglycerin] inhibits the reaction [Epinephrine results in increased vasoconstriction], in Radial Artery (PMID 14688690)
- [Verapamil co-treated with Nitroglycerin] inhibits the reaction [Phenylephrine results in increased vasoconstriction], in Radial Artery (PMID 14688690)
- Dexamethasone inhibits the reaction [Nitroglycerin results in increased vasodilation], in Cardiovascular System (PMID 15769980)
- Enalapril promotes the reaction [Nitroglycerin results in increased vasodilation], in Shoulder, Arteries (PMID 10979640)
- indapamide, perindopril drug combination promotes the reaction [Nitroglycerin results in increased vasodilation], in Brachial Artery (PMID 19247267)
- Losartan promotes the reaction [Nitroglycerin results in increased vasodilation], in Shoulder, Arteries (PMID 10979640)
- Nitroglycerin promotes the reaction [Nicardipine results in increased vasodilation], in Coronary Vessels (PMID 7642851)
- Nitroglycerin results in increased vasodilation, in Cardiovascular System, Endothelium, Vascular (PMID 11733111)
- Nitroglycerin results in increased vasodilation, in Arteries (PMID 17351371)
- Nitroglycerin results in increased vasodilation, in Heart, Blood Vessels (PMID 11867031, 8430630)
- Nitroglycerin results in increased vasodilation, in Coronary Vessels (PMID 11153725, 17251671, 7642851)
- Nitroglycerin results in increased vasodilation, in Cardiovascular System (PMID 10440166, 15769980, 8579031)
- Nitroglycerin results in increased vasodilation, in Blood Vessels (PMID 20490904, 3304958, 6804108)
- Nitroglycerin results in increased vasodilation, in Hand, Veins (PMID 11557915)
- Nitroglycerin results in increased vasodilation, in Brachial Artery (PMID 11231994, 15505499, 19247267)
- Nitroglycerin results in increased vasodilation, in Shoulder, Arteries (PMID 10979640)
- Nitroglycerin results in increased vasodilation, in Femoral Artery (PMID 11153725)
- Nitroglycerin results in increased vasodilation (PMID 28342890)
- Sildenafil Citrate promotes the reaction [Nitroglycerin results in increased vasodilation], in Hand, Veins (PMID 11557915)
- Testosterone promotes the reaction [Nitroglycerin results in increased vasodilation], in Brachial Artery (PMID 11231994)
